One subsystem of iYali, a genome-scale metabolic model of Yarrowia lipolytica: 31 reactions and 30 genes.

1. alanyl-tRNA synthetase, EC 6.1.1.7
   ATP + L-alanine + tRNA(Ala) => Ala-tRNA(Ala) + AMP + diphosphate  (cytoplasm)
   Genes: YALI0B04180g
   Evidence: PMID 7761427
   Note: Reaction included due to bidirectional BLAST with S. cerevisiae gene, added by getModelFromHomology

2. amidase, EC 6.3.5.7
   4-guanidinobutanamide + H2O => 4-guanidinobutanoic acid + ammonium  (cytoplasm)
   Genes: YALI0F23441g
   Note: Reaction included due to orthology and bidirectional BLAST with S. cerevisiae gene, added by getModelFromHomology

3. arginyl-tRNA synthetase, EC 6.1.1.19
   ATP + L-arginine + tRNA(Arg) => AMP + Arg-tRNA(Arg) + diphosphate  (cytoplasm)
   Genes: YALI0E17985g
   Note: Reaction included due to orthology and bidirectional BLAST with S. cerevisiae gene, added by getModelFromHomology

4. arginyl-tRNA synthetase, EC 6.1.1.19
   ATP + L-arginine + tRNA(Arg), mitchondrial => AMP + Arg-tRNA(Arg) + diphosphate  (mitochondrion)
   Genes: YALI0E17985g
   Note: Reaction included due to orthology and bidirectional BLAST with S. cerevisiae gene, added by getModelFromHomology

5. Asparaginyl-tRNA synthetase, EC 6.1.1.22
   ATP + L-asparagine + tRNA(Asn) => AMP + Asn-tRNA(Asn) + diphosphate  (cytoplasm)
   Genes: YALI0E05005g
   Evidence: PMID 9605503
   Note: Reaction included due to orthology and bidirectional BLAST with S. cerevisiae gene, added by getModelFromHomology

6. asparaginyl-tRNA synthetase, miotchondrial, EC 6.1.1.22
   ATP + L-asparagine + tRNA(Asn), mitchondrial => AMP + Asn-tRNA(Asn) + diphosphate  (mitochondrion)
   Genes: YALI0E04939g
   Evidence: PMID 9605503
   Note: Reaction included due to bidirectional BLAST with S. cerevisiae gene, added by getModelFromHomology

7. Aspartyl-tRNA synthetase, EC 6.1.1.12
   ATP + L-aspartate + tRNA(Asp) => AMP + Asp-tRNA(Asp) + diphosphate  (cytoplasm)
   Genes: YALI0D22264g
   Evidence: PMID 3902099
   Note: Reaction included due to orthology and bidirectional BLAST with S. cerevisiae gene, added by getModelFromHomology

8. Aspartyl-tRNA synthetase, EC 6.1.1.12
   ATP + L-aspartate + tRNA(Asp), mitchondrial => AMP + Asp-tRNA(Asp) + diphosphate  (mitochondrion)
   Genes: YALI0F26433g
   Evidence: PMID 2668951
   Note: Reaction included due to orthology and bidirectional BLAST with S. cerevisiae gene, added by getModelFromHomology

9. cysteinyl-tRNA synthetase, EC 6.1.1.16
   ATP + L-cysteine + tRNA(Cys) => AMP + Cys-tRNA(Cys) + diphosphate  (cytoplasm)
   Genes: YALI0D15268g
   Evidence: PMID 9523015
   Note: Reaction included due to orthology and bidirectional BLAST with S. cerevisiae gene, added by getModelFromHomology

10. glutaminyl-tRNA synthetase, EC 6.1.1.18
   ATP + L-glutamine + tRNA(Gln) => AMP + diphosphate + Gln-tRNA(Gln)  (cytoplasm)
   Genes: YALI0C03674g
   Evidence: PMID 2991203
   Note: Reaction included due to orthology and bidirectional BLAST with S. cerevisiae gene, added by getModelFromHomology

11. glycyl-tRNA synthetase, EC 6.1.1.14
   ATP + L-glycine + tRNA(Gly) => AMP + diphosphate + Gly-tRNA(Gly)  (cytoplasm)
   Genes: YALI0E14597g
   Evidence: PMID 10874035
   Note: Reaction included due to bidirectional BLAST with S. cerevisiae gene, added by getModelFromHomology

12. histidyl-tRNA synthetase, EC 6.1.1.21
   ATP + L-histidine + tRNA(His) => AMP + diphosphate + His-tRNA(His)  (cytoplasm)
   Genes: YALI0E13123g
   Evidence: PMID 1459448
   Note: Reaction included due to orthology and bidirectional BLAST with S. cerevisiae gene, added by getModelFromHomology

13. histidyl-tRNA synthetase, EC 6.1.1.21
   ATP + L-histidine + tRNA(His), mitchondrial => AMP + diphosphate + His-tRNA(His)  (mitochondrion)
   Genes: YALI0E13123g
   Evidence: PMID 1459448
   Note: Reaction included due to orthology and bidirectional BLAST with S. cerevisiae gene, added by getModelFromHomology

14. isoleucyl-tRNA synthetase, EC 6.1.1.5
   ATP + L-isoleucine + tRNA(Ile) => AMP + diphosphate + Ile-tRNA(Ile)  (cytoplasm)
   Genes: YALI0A00264g
   Evidence: PMID 7619074
   Note: Reaction included due to orthology and bidirectional BLAST with S. cerevisiae gene, added by getModelFromHomology

15. isoleucyl-tRNA synthetase, EC 6.1.1.5
   ATP + L-isoleucine + tRNA(Ile), mitchondrial => AMP + diphosphate + Ile-tRNA(Ile)  (mitochondrion)
   Genes: YALI0C10780g
   Evidence: PMID 7607232
   Note: Reaction included due to orthology and bidirectional BLAST with S. cerevisiae gene, added by getModelFromHomology

16. leucyl-tRNA synthetase, EC 6.1.1.4
   ATP + L-leucine + tRNA(Leu) => AMP + diphosphate + Leu-tRNA(Leu)  (cytoplasm)
   Genes: YALI0E24607g
   Evidence: PMID 9742237
   Note: Reaction included due to orthology and bidirectional BLAST with S. cerevisiae gene, added by getModelFromHomology

17. leucyl-tRNA synthetase, EC 6.1.1.4
   ATP + L-leucine + tRNA(Leu), mitchondrial => AMP + diphosphate + Leu-tRNA(Leu)  (mitochondrion)
   Genes: YALI0F02299g
   Evidence: PMID 1990003
   Note: Reaction included due to orthology and bidirectional BLAST with S. cerevisiae gene, added by getModelFromHomology

18. lysyl-tRNA synthetase, EC 6.1.1.6
   ATP + L-lysine + tRNA(Lys) => AMP + diphosphate + Lys-tRNA(Lys)  (cytoplasm)
   Genes: YALI0F16291g
   Evidence: PMID 2903861
   Note: Reaction included due to orthology and bidirectional BLAST with S. cerevisiae gene, added by getModelFromHomology

19. lysyl-tRNA synthetase, EC 6.1.1.6
   ATP + L-lysine + tRNA(Lys), mitchondrial => AMP + diphosphate + Lys-tRNA(Lys)  (mitochondrion)
   Genes: YALI0D23639g
   Evidence: PMID 2016746
   Note: Reaction included due to orthology with S. cerevisiae gene, added by getModelFromHomology

20. phenylalanyl-tRNA synthetase, EC 6.1.1.20
   ATP + L-phenylalanine + tRNA(Phe) => AMP + diphosphate + Phe-tRNA(Phe)  (cytoplasm)
   Genes: YALI0D16643g and YALI0E22979g
   Evidence: PMID 3049607
   Note: Reaction included due to bidirectional BLAST with S. cerevisiae gene, added by getModelFromHomology

21. phenylalanyl-tRNA synthetase, EC 6.1.1.20
   ATP + L-phenylalanine + tRNA(Phe), mitchondrial => AMP + diphosphate + Phe-tRNA(Phe)  (mitochondrion)
   Genes: YALI0C18535g
   Evidence: PMID 3029120
   Note: Reaction included due to orthology and bidirectional BLAST with S. cerevisiae gene, added by getModelFromHomology

22. prolyl-tRNA synthetase, EC 6.1.1.15
   ATP + L-proline + tRNA(Pro) => AMP + diphosphate + H+ + Pro-tRNA(Pro)  (cytoplasm)
   Genes: YALI0E05027g
   Note: Reaction included due to orthology and bidirectional BLAST with S. cerevisiae gene, added by getModelFromHomology

23. seryl-tRNA synthetase, EC 6.1.1.11
   ATP + L-serine + tRNA(Ser) => AMP + diphosphate + Ser-tRNA(Ser)  (cytoplasm)
   Genes: YALI0B05918g or YALI0F02629g
   Evidence: PMID 3031581
   Note: Reaction included due to orthology and bidirectional BLAST with S. cerevisiae gene, added by getModelFromHomology

24. threonyl-tRNA synthetase, EC 6.1.1.3
   ATP + L-threonine + tRNA(Thr) => AMP + diphosphate + Thr-tRNA(Thr)  (cytoplasm)
   Genes: YALI0A09427g or YALI0F11231g
   Evidence: PMID 2995918

25. threonyl-tRNA synthetase, EC 6.1.1.3
   ATP + L-threonine + tRNA(Thr), mitchondrial => AMP + diphosphate + Thr-tRNA(Thr)  (mitochondrion)
   Genes: YALI0A09427g or YALI0F11231g
   Evidence: PMID 2999113

26. tryptophanyl-tRNA synthetase, EC 6.1.1.2
   ATP + L-tryptophan + tRNA(Trp) => AMP + diphosphate + Trp-tRNA(Trp)  (cytoplasm)
   Genes: YALI0B08943g
   Evidence: PMID 9046085
   Note: Reaction included due to orthology and bidirectional BLAST with S. cerevisiae gene, added by getModelFromHomology

27. tryptophanyl-tRNA synthetase, EC 6.1.1.2
   ATP + L-tryptophan + tRNA(Trp), mitchondrial => AMP + diphosphate + Trp-tRNA(Trp)  (mitochondrion)
   Genes: YALI0C18425g
   Evidence: PMID 2999114
   Note: Reaction included due to orthology and bidirectional BLAST with S. cerevisiae gene, added by getModelFromHomology

28. tyrosyl-tRNA synthetase, EC 6.1.1.1
   ATP + L-tyrosine + tRNA(Tyr) => AMP + diphosphate + Tyr-tRNA(Tyr)  (cytoplasm)
   Genes: YALI0C15224g
   Evidence: PMID 8509419
   Note: Reaction included due to orthology and bidirectional BLAST with S. cerevisiae gene, added by getModelFromHomology

29. tyrosyl-tRNA synthetase, EC 6.1.1.1
   ATP + L-tyrosine + tRNA(Tyr), mitchondrial => AMP + diphosphate + Tyr-tRNA(Tyr)  (mitochondrion)
   Genes: YALI0E29139g
   Evidence: PMID 3315228
   Note: Reaction included due to orthology with S. cerevisiae gene, added by getModelFromHomology

30. valyl-tRNA synthetase, EC 6.1.1.9
   ATP + L-valine + tRNA(Val) => AMP + diphosphate + Val-tRNA(Val)  (cytoplasm)
   Genes: YALI0F20218g
   Evidence: PMID 3294828
   Note: Reaction included due to orthology and bidirectional BLAST with S. cerevisiae gene, added by getModelFromHomology

31. valyl-tRNA synthetase, EC 6.1.1.9
   ATP + L-valine + tRNA(Val), mitchondrial => AMP + diphosphate + Val-tRNA(Val)  (mitochondrion)
   Genes: YALI0F20218g
   Evidence: PMID 3294828
   Note: Reaction included due to orthology and bidirectional BLAST with S. cerevisiae gene, added by getModelFromHomology

Subsystem: Aminoacyl-tRNA biosynthesis